# Cd2ap-Synpo complex

Organism: Mus musculus
Source: CORUM
Purification: anti bait coimmunoprecipitation
Reference: PMID 16628251

The interaction between CD2AP and Synpo reinforces the idea that CD2AP plays a central role in regulating the actin cytoskeleton. CD2AP associates with Fyn and Synpo but not with Neph1.

Subunits (2):
- Cd2ap (CD2-associated protein): CD2-associated protein
- Synpo (synaptopodin): Synaptopodin

Functions: protein binding; cytoskeleton organization
Disease: Combinations of Cd2ap heterozygosity and heterozygosity of synaptopodin (Synpo) but not kind of IRRE like 1 (Neph1) resulted in spontaneous proteinuria and in FSGS-like glomerular damage .
